Complex: USF1-USF2 upstream stimulatory factor complex
Organism: Mus musculus
Complex Portal accession: CPX-3086
Also called: USF1-USF2 major late transcription factor complex
Assembly: Heterodimer

Ubiquitous upstream stimulatory factor transcription factor that binds to a symmetrical DNA sequence (E-boxes) (5'-CACGTG-3') that is found in a variety of viral and cellular promoters.

Properties: Isoforms USF2a and USF2b can both participate in this complex.

Gene Ontology: RNA polymerase II regulatory region sequence-specific DNA binding (GO:0000977); regulation of transcription from RNA polymerase II promoter (GO:0006357); upstream stimulatory factor complex (GO:1990378); sequence-specific DNA binding RNA polymerase II transcription factor activity (GO:0000981)

Components:
- Usf1 (Upstream stimulatory factor 1, UniProt Q61069), 1 copy
- Usf2 (Upstream stimulatory factor 2, UniProt Q64705), 1 copy

Evidence: biological system reconstruction evidence based on orthology evidence used in manual assertion (ECO:0005544)